5-methylthiopentanonitrile oxide (cpd23392) in ModelSEED biochemistry

formula C6H13NO2S, charge 0, mass 145.0; SMILES CSCCCCC[N+](=O)[O-]; InChIKey BJPMPUAHIVBTQK-UHFFFAOYSA-N

Synonyms: 1-(methylsulfanyl)-5-aci-nitropentane; 5-(methylsulfanyl)pentan-1-ylideneazinate

MetaCyc CPD-12392

Formed in:
- O2 + 5-Methylthiopentanaldoxime + Reduced flavin <=> H2O + H+ + Flavin + 5-methylthiopentanonitrile oxide (rxn48134)
Consumed in:
- NADPH + H+ + 5-methylthiopentanonitrile oxide => H2O + NADP + 5-Methylthiopentanaldoxime (rxn21798)
- GSH + 5-methylthiopentanonitrile oxide => H2O + 5-methylthiopentylhydroximoyl-glutathione (rxn21812)